Target: HDGFL2
Organism: Homo sapiens
Identifier: Q7Z4V5
Protein name: Hepatoma-derived growth factor-related protein 2

Regulation collected from pathway and interaction resources:
1. ATM (Serine-protein kinase ATM) acts on HDGFL2 [SPIKE; PMID 17525332, 20164059]
2. E2F4 (Transcription factor E2F4) regulates transcription of HDGFL2 [HTRIdb; PMID 17531812]
3. Binding partners, no direction known: ARRB1 [HINT, IntAct, SPIKE; PMID 17353931, 17620599]

Intercellular roles and location: intracellular